UBOX5 (U-box domain containing 5)
Signalling relations curated in SPIKE. Organism: Homo sapiens.

- Interacts with: UBE2D3 (Y2H) [PMID 19549727]; UBE2D2 (Y2H) [PMID 19549727]; UBE2E1 (Y2H) [PMID 19549727]; UBE2L6 (Y2H) [PMID 19549727]; UBE2L3 (Y2H) [PMID 19549727]; UBE2D4 (Y2H) [PMID 19549727]; UBE2V1 (Y2H) [PMID 19549727]; UBE2D1 (Y2H) [PMID 19549727]; MLH1 (IP) [PMID 16189514]